Source: MetaCyc pathway diagram

Processes:
1. GGPP => (+)-copalyl diphosphate
   catalysed by: (13E)-labda-7,13-dien-15-ol synthase [multifunctional]; multiradiene synthase / ent-copalyl diphosphate synthase; abietadiene synthase; levopimaradiene/abietadiene synthase; chloroplastic isopimara-7,15-diene synthase [plastid]; copalyl diphosphate synthase
2. (+)-copalyl diphosphate => diphosphate + palustradiene
   catalysed by: levopimaradiene/abietadiene synthase
3. palustradiene + H+ + O2 + NADPH => palustradienol + H2O + NADP+
4. NADPH + palustradienol + H+ + O2 => NADP+ + H2O + palustradiene-diol
5. palustradiene-diol => palustradienal + H2O
6. palustradienal + O2 + NADPH => palustric acid + H2O + NADP+

Pathway name: palustric acid biosynthesis

Identifier: PWY-5414
